The TSC-mTOR signaling
Tuberous sclerosis complex, implication from a rare genetic disease to common cancer treatment. Ken Inoki, et al. Hum Mol Genet. 2009 Apr 15;18(R1):R94-R100. PMC2657945, F1

A model of the TSC-mTOR signaling. Phosphorylation-dependent signaling cascades of the TSC-mTOR pathway are depicted. The kinases and their target phosphorylation are denoted with the same color.

Candidate Homo sapiens genes, from OCR of the figure and alias matching: PTEN, PDK1, SGK1, TSC2, TSC1, RHEB
